Possible Homo sapiens genes, matched automatically to the figure's text: TPSAB1, TPSD1, TPSG1, TPSB2, MAPK14, MAPK11, MAPK13, MAPK12, NFKB1, NFKB2, REL, RELA, RELB, TNF, IL6

Caption: The schematic for the proposed mechanism underlying the anti-neuroinflammatory effect of MC-tryptase inhibition. We propose that following ACA, MCs will be activated and degranulated leading to the release of MC-derived tryptase in the brain, which will activate microglial PAR-2. Phosphorylation and activation of p38 and activation of NFκB in response to activated PAR-2 will result in the release of microglia-derived proinflammatory cytokines, IL-6, and TNF-α. Resultantly, neuroinflammation will contribute to neurocognitive dysfunction following ACA. For this study, we used selective MC-tryptase inhibitor APC366 for treatment purposes while PAR-2 activator AC55541 and p-38 inhibitor SB203580 were used for intervention
Paper: Inhibition of mast cell tryptase attenuates neuroinflammation via PAR-2/p38/NFκB pathway following asphyxial cardiac arrest in rats. Umut Ocak, et al. J Neuroinflammation. 2020;17:144. PMC7199326, F1
Pathway figure: Schematic for the proposed mechanism underlying the anti-neuroinflammatory effect of MC-tryptase inhibition
